Organism: Oceanobacillus iheyensis (strain DSM 14371 / CIP 107618 / JCM 11309 / KCTC 3954 / HTE831)

Sub-pathway: UMP from uracil
Step 1 of 1: Uracil phosphoribosyltransferase, gene upp (OB2984), UniProt Q8EM74, EC 2.4.2.9
  UMP + diphosphate = 5-phospho-alpha-D-ribose 1-diphosphate + uracil [RHEA:13017]
  Cofactors: Mg(2+)
  Regulation: Allosterically activated by GTP.
  Evidence for the pathway: by sequence model

Sub-pathway: UMP from uridine
Step 1 of 1: Uridine kinase, gene udk (OB2003), UniProt Q8EPT5, EC 2.7.1.48
  uridine + ATP = UMP + ADP + H(+) [RHEA:16825]
  cytidine + ATP = CMP + ADP + H(+) [RHEA:24674]
  Location: Cytoplasm
  Evidence for the pathway: by sequence model

Pathway: UMP biosynthesis via salvage pathway (pyrimidine metabolism) in Oceanobacillus iheyensis (strain DSM 14371 / CIP 107618 / JCM 11309 / KCTC 3954 / HTE831).
